beta-Hydroxyarginine (cpd19737) in ModelSEED biochemistry

formula C6H15N4O3, charge 1, mass 190.0; SMILES NC(=[NH2+])NCC[C@H](O)[C@H]([NH3+])C(=O)[O-]; InChIKey VIDUVSPOWYVZIC-IMJSIDKUSA-O

Synonyms: (2S,3S)-3-Hydroxyarginine; (2S,3S)-Hydroxyarginine; (2S,3S)-hydroxyarginine; (3S)-3-hydroxy-L-arginine; (3S)-3-Hydroxy-L-arginine; (3S)-3-hydroxy-L-argininium; (3S)-Hydroxy-(2S)-arginine; 5-{[amino(iminio)methyl]amino}-2-azaniumyl-2,4,5-trideoxy-L-erythro-pentonate

KEGG C18473; MetaCyc CPD-15413; ChEBI 73938

Formed in:
- O2 + 2-Oxoglutarate + L-Arginine => CO2 + Succinate + beta-Hydroxyarginine (rxn16204, EC 1.14.11.41)
Consumed in:
- beta-Hydroxyarginine => H2O + H+ + L-Capreomycidine (rxn16205, EC 4.2.1.145)
- beta-Hydroxyarginine => H2O + H+ + 1-Pyrroline-5-carboxylate + Guanidine (rxn44267)